Organism: Saccharomyces cerevisiae
Source: iPTMnet
Note: the organism is that of the substrates

Substrates (phosphorylation sites) (1):
- RKM1 (protein-lysine N-methyltransferase): S69 (PhosphoGRID); PMID 21177495

Enzyme: VHS1
